FCSK (Homo sapiens): relations recorded in Comparative Toxicogenomics Database

FCSK is affected by Arsenic [PMID 25304211]; acrylamide [PMID 32763439]; amosite asbestos [PMID 29626692]; aristolochic acid A [PMID 33212167]; bisphenol A [PMID 31601247]; copper(II) sulfate [PMID 19549813]; fulvestrant [PMID 31601247]; menadione [PMID 20044591]; paracetamol [PMID 29067470]; sunitinib [PMID 31533062]; urethane [PMID 28818685]; valproic acid [PMID 23179753, 25979313].